A mathematical model (Saccharomyces cerevisiae S288C)

Compartments: cell (size 1) GO:0005623

Species
- Sic1: initial 5; UniProt P38634 SIC1
- Cdk1_Clb5or6: initial 0; GO:0032991; UniProt P00546 CDC28; UniProt P30283 CLB5
- Cdk1_Clb5or6_Sic1: initial 0; GO:0032991; UniProt P38634 SIC1; UniProt P30283 CLB5; UniProt P00546 CDC28
- Clb5or6_degraded: initial 0; NCIT:C25650; UniProt P30283 CLB5
- Cdk1_Clb3or4: initial 0; GO:0032991; UniProt P24870 CLB3; UniProt P00546 CDC28
- Cdk1_Clb3or4_Sic1: initial 0; GO:0032991; UniProt P38634 SIC1; UniProt P24870 CLB3; UniProt P00546 CDC28
- Clb3or4_degraded: initial 0; NCIT:C25650; UniProt P24870 CLB3
- Cdk1_Clb1or2: initial 0; GO:0032991; UniProt P24869 CLB2; UniProt P00546 CDC28
- Cdk1_Clb1or2_Sic1: initial 0; GO:0032991; UniProt P38634 SIC1; UniProt P00546 CDC28; UniProt P24869 CLB2
- Clb1or2_degraded: initial 0; NCIT:C25650; UniProt P24869 CLB2
- Sic1_degraded_re14: initial 0; NCIT:C25650; UniProt P38634 SIC1
- Sic1_degraded_re18: initial 0; NCIT:C25650; UniProt P38634 SIC1
- Sic1_degraded_re5: initial 0; NCIT:C25650; UniProt P38634 SIC1
- Clb34_total: initial 0; fixed; UniProt P24870 CLB3
- Clb12_total: initial 0; fixed; UniProt P24869 CLB2
- Clb56_total: initial 0; fixed; UniProt P30283 CLB5

Reactions
1. Cdk1-Clb5,6 production: (nothing) => Cdk1_Clb5or6
   rate = cell * Constant_flux__irreversible_0(k1)
   NCIT:C61408
2. Sic1 binding to Cdk1-Clb5,6: Sic1 + Cdk1_Clb5or6 => Cdk1_Clb5or6_Sic1
   rate = cell * k2 * Sic1 * Cdk1_Clb5or6
   GO:0044877
3. Cdk1-Clb5,6-Sic1 dissociation: Cdk1_Clb5or6_Sic1 => Sic1 + Cdk1_Clb5or6
   rate = cell * k3 * Cdk1_Clb5or6_Sic1
4. Clb5,6 degradation (ternary): Cdk1_Clb5or6_Sic1 => Clb5or6_degraded
   rate = cell * k4 * Cdk1_Clb5or6_Sic1
   NCIT:C18104
5. Sic1 degradation (Clb-regulated): Cdk1_Clb5or6_Sic1 => Cdk1_Clb5or6 + Sic1_degraded_re5
   modifiers: Cdk1_Clb5or6, Cdk1_Clb3or4 (raises the rate), Cdk1_Clb1or2 (raises the rate)
   rate = cell * Function_for_Sic1_degradation_1(Cdk1_Clb1or2, Cdk1_Clb3or4, Cdk1_Clb5or6, Cdk1_Clb5or6_Sic1, k5)
6. Clb5,6 degradation (binary): Cdk1_Clb5or6 => Clb5or6_degraded
   rate = cell * k6 * Cdk1_Clb5or6
   NCIT:C18104
7. Cdk1-Clb3,4 production: (nothing) => Cdk1_Clb3or4
   modifier: Cdk1_Clb5or6 (raises the rate)
   rate = cell * Function_for_Cdk1_Clb3_4_production_1(Cdk1_Clb5or6, k7, kA)
   NCIT:C61408
8. Clb3,4 degradation (binary): Cdk1_Clb3or4 => Clb3or4_degraded
   rate = cell * k8 * Cdk1_Clb3or4
   NCIT:C18104
9. Cdk1-Clb1,2 production: (nothing) => Cdk1_Clb1or2
   modifiers: Cdk1_Clb1or2, Cdk1_Clb3or4 (raises the rate), Cdk1_Clb5or6 (raises the rate)
   rate = cell * Function_for_Cd1_Clb12_production_1(Cdk1_Clb1or2, Cdk1_Clb3or4, Cdk1_Clb5or6, k9, kB, kC, kD)
   NCIT:C61408
10. Clb1,2 degradation (binary): Cdk1_Clb1or2 => Clb1or2_degraded
   rate = cell * k10 * Cdk1_Clb1or2
   NCIT:C18104
11. Sic1 binding to Cdk1-Clb1,2: Sic1 + Cdk1_Clb1or2 => Cdk1_Clb1or2_Sic1
   rate = cell * k11 * Sic1 * Cdk1_Clb1or2
   GO:0044877
12. Cdk1-Clb1,2-Sic1 dissociation: Cdk1_Clb1or2_Sic1 => Sic1 + Cdk1_Clb1or2
   rate = cell * k12 * Cdk1_Clb1or2_Sic1
13. Clb1,2 degradation (ternary): Cdk1_Clb1or2_Sic1 => Clb1or2_degraded
   rate = cell * k13 * Cdk1_Clb1or2_Sic1
   NCIT:C18104
14. Sic1 degradation (Clb-regulated)_1: Cdk1_Clb1or2_Sic1 => Sic1_degraded_re14
   modifiers: Cdk1_Clb5or6 (raises the rate), Cdk1_Clb3or4 (raises the rate), Cdk1_Clb1or2 (raises the rate)
   rate = cell * Function_for_Sic1_degradation_2(Cdk1_Clb1or2, Cdk1_Clb1or2_Sic1, Cdk1_Clb3or4, Cdk1_Clb5or6, k14)
15. Sic1 binding to Cdk1-Clb3,4: Sic1 + Cdk1_Clb3or4 => Cdk1_Clb3or4_Sic1
   rate = cell * k15 * Sic1 * Cdk1_Clb3or4
   GO:0044877
16. Cdk1-Clb3,4-Sic1 dissociation: Cdk1_Clb3or4_Sic1 => Sic1 + Cdk1_Clb3or4
   rate = cell * k16 * Cdk1_Clb3or4_Sic1
17. Clb3,4 degradation (ternary): Cdk1_Clb3or4_Sic1 => Clb3or4_degraded
   rate = cell * k17 * Cdk1_Clb3or4_Sic1
   NCIT:C18104
18. Sic1 degradation (Clb-regulated)_2: Cdk1_Clb3or4_Sic1 => Sic1_degraded_re18
   modifiers: Cdk1_Clb5or6 (raises the rate), Cdk1_Clb3or4 (raises the rate), Cdk1_Clb1or2 (raises the rate)
   rate = cell * Function_for_Sic1_degradation_3(Cdk1_Clb1or2, Cdk1_Clb3or4, Cdk1_Clb3or4_Sic1, Cdk1_Clb5or6, k18)
19. Sic1 degradation (basal): Sic1 => (nothing)
   rate = cell * k26 * Sic1

Rules and equations
- Clb34_total = Cdk1_Clb3or4 + Cdk1_Clb3or4_Sic1
- Clb12_total = Cdk1_Clb1or2 + Cdk1_Clb1or2_Sic1
- Clb56_total = Cdk1_Clb5or6 + Cdk1_Clb5or6_Sic1

Functions
- Constant_flux__irreversible_0(v) = v
- Function_for_Sic1_degradation_1(Cdk1_Clb1or2, Cdk1_Clb3or4, Cdk1_Clb5or6, Cdk1_Clb5or6_Sic1, k5) = k5 * Cdk1_Clb5or6_Sic1 * (1 + Cdk1_Clb5or6 + Cdk1_Clb3or4 + Cdk1_Clb1or2)
- Function_for_Cdk1_Clb3_4_production_1(Cdk1_Clb5or6, k7, kA) = k7 * (1 + kA * Cdk1_Clb5or6)
- Function_for_Cd1_Clb12_production_1(Cdk1_Clb1or2, Cdk1_Clb3or4, Cdk1_Clb5or6, k9, kB, kC, kD) = k9 * (1 + kD * Cdk1_Clb1or2 + kB * Cdk1_Clb3or4 + kC * Cdk1_Clb5or6)
- Function_for_Sic1_degradation_2(Cdk1_Clb1or2, Cdk1_Clb1or2_Sic1, Cdk1_Clb3or4, Cdk1_Clb5or6, k14) = k14 * Cdk1_Clb1or2_Sic1 * (1 + Cdk1_Clb5or6 + Cdk1_Clb3or4 + Cdk1_Clb1or2)
- Function_for_Sic1_degradation_3(Cdk1_Clb1or2, Cdk1_Clb3or4, Cdk1_Clb3or4_Sic1, Cdk1_Clb5or6, k18) = k18 * Cdk1_Clb3or4_Sic1 * (1 + Cdk1_Clb5or6 + Cdk1_Clb3or4 + Cdk1_Clb1or2)

Parameters
k1 = 0.1; k2 = 5; k3 = 0.5; k4 = 0.01; k5 = 0.05; k6 = 0.7; k7 = 0.01; k8 = 0.7; k9 = 0.001; k10 = 0.7; k11 = 5; k12 = 0.5
k13 = 0.01; k14 = 0.05; k15 = 5; k16 = 0.5; k17 = 0.01; k18 = 0.05; k26 = 0.001; kA = 100; kB = 1000; kC = 100; kD = 100

This is Linke2017 - Synchronization of Cyclins' expression by the Fkh2 transcription factor in the budding yeast cell cycle (BioModels BIOMD0000000934).

Organism: Saccharomyces cerevisiae S288C
Publication: PMID 28649434
Annotated as: NCIT:C14271, GO:0051726

Modeling of the expression of cyclin B2 and B3 in the budding yeast cell cycle